# ASB16
Organism: Homo sapiens
Identifier: Q96NS5
Protein name: Ankyrin repeat and SOCS box protein 16

Regulation collected from pathway and interaction resources:
- MYC (Myc proto-oncogene protein) induces transcription of ASB16 [HTRI, HTRIdb, DoRothEA confidence D; PMID 12747840]
- Binding partners, no direction known: ABL1 [DOMINO, SPIKE; PMID 17474147]; FYN [DOMINO, SPIKE; PMID 17474147]; NCK1 [DOMINO, SPIKE; PMID 17474147]; SRC [DOMINO, SPIKE; PMID 17474147]

Intercellular roles and location: intracellular